Relations of Homo sapiens MIS18A in Comparative Toxicogenomics Database, through Pathway Commons
Gene-to-gene relations here were derived automatically, often by joining two papers through a shared chemical. They need not mean that one gene acts on the other.

MIS18A has its expression controlled by NOG [PMID 27188386].
MIS18A has its state changed by AQP7 [PMID 11972053, 32406909]; AQP9 [PMID 11972053, 19341753, 32406909]; AS3MT [PMID 28537708, 32406909]; CTSL [PMID 23968587, 32406909]; GSTO1 [PMID 16930657, 32406909]; PNP [PMID 12928150, 19248796, 32406909]; SLCO1B1 [PMID 16479312, 32406909].
MIS18A is affected by (-)-epigallocatechin 3-gallate [PMID 22079256]; 4-(N-nitrosomethylamino)-1-(3-pyridyl)butan-1-one [PMID 19038236]; Dasatinib [PMID 20579391]; FR900359 [PMID 37730182]; Lactic Acid [PMID 30851411]; aflatoxin B1 [PMID 20106945]; arsenite(3-) [PMID 32406909]; azathioprine [PMID 22623647]; benzo[a]pyrene [PMID 21632981, 27901495, 32234424]; benzo[a]pyrene diol epoxide I [PMID 20018196, 20382639]; bis(2-chloroethyl) sulfide [PMID 25102026]; bisphenol A [PMID 25181051, 29275510, 30816183, 30903817, 32528016]; calcitriol [PMID 21592394]; cisplatin [PMID 21858171, 22023808, 27392435]; copper(II) sulfate [PMID 19549813]; cyclosporin A [PMID 20106945, 21632981, 25562108]; dicrotophos [PMID 28302478]; dioxygen [PMID 26516004]; dorsomorphin [PMID 27188386]; entinostat [PMID 27188386]; lead(0) [PMID 28903495]; leflunomide [PMID 28988120]; methotrexate [PMID 17400583]; ozone [PMID 35430440]; phenylmercury acetate [PMID 26272509, 27188386].
MIS18A is affected by piroxicam [PMID 21858171]; potassium chromate [PMID 22079256]; propanal [PMID 26079696]; sunitinib [PMID 31533062]; testosterone [PMID 21592394]; valproic acid [PMID 29154799].
MIS18A is in a complex with G3BP1.